Organism: Penicillium simplicissimum AK-40
Core enzymes: TC (Pyr4), PT (PaxC), PT (DMATS), PPPS

Genes, in cluster order
- ptmG (BAU61549.1; 356 aa, -): geranylgeranyl pyrophosphate synthase PtmG
- ptmT (BAU61550.1; 570 aa, +): major facilitator superfamily transporter PtmT
- ptmV (BAU61551.1; 494 aa, -): acetyltransferase PtmV
- ptmH (BAU61552.1; 271 aa, -): short-chain dehydrogenase/reductase PtmH
- ptmI (BAU61553.1; 153 aa, -): hypothetical protein PtmI
- ptmN (BAU61554.1; 600 aa, +): FAD-dependent halogenase PtmN
- ptmD (BAU61555.1; 427 aa, +): DMATS-type prenyltransferase PtmD
- ptmA (BAU61556.1; 368 aa, -): hypothetical protein PtmA
- ptmQ (BAU61557.1; 514 aa, +): cytochrome P450 monooxygenase PtmQ
- ptmM (BAU61558.1; 474 aa, -): FAD-dependent monooxygenase PtmM
- ptmB (BAU61559.1; 243 aa, -): terpene cyclase PtmB
- ptmC (BAU61560.1; 342 aa, +): prenyltransferase PtmC
- ptmP (BAU61561.1; 446 aa, -): cytochrome P450 monooxygenase PtmP
- ptmS (BAU61562.1; 335 aa, -): short-chain dehydrogenase/reductase PtmS
- ptmU (BAU61563.1; 508 aa, +): cytochrome P450 monooxygenase PtmU

References: PMID 25831977, doi:10.1002/anie.201501072

The cluster makes penitrem A (FunBGCs FBGC00473).